ACKR3
Type: protein
Organism: Homo sapiens
Identifier: P25106
Protein name: Atypical chemokine receptor 3

Curated causal relations that act on it:
1. CXCL11 (C-X-C motif chemokine 11) up-regulates the activity of ACKR3 by binding.
  Evidence (PMID 16940167; Homo sapiens, MCF-7 cell): This paper characterizes an alternate receptor, CXCR7, which binds with high affinity to SDF-1 and to a second chemokine, interferon-inducible T cell alpha chemoattractant (I-TAC; also known as CXCL11)
2. CXCL12 (Stromal cell-derived factor 1) up-regulates ACKR3 by binding.
  Evidence (PMID 16107333; Homo sapiens, T-lymphocyte): Here we show that cxcl12, the only known natural ligand for cxcr4, binds to and signals through rdc1.
3. hsa-miR-101-3p (microRNA) represses the expression of ACKR3 by post transcriptional regulation.
  Evidence (PMID 27904690; Homo sapiens, SCC-9 cell): Overall, miR-101 exerts tumor-suppressive functions by targeting CXCR7, leading to inhibition of OSCC cell growth, invasion, and migration.
4. HIC1 (Hypermethylated in cancer 1 protein) represses the expression of ACKR3 by transcriptional regulation (indirect).
  Evidence (PMID 23340301; Homo sapiens): we showed that CXCR7 promoter in prostate cancer cells is negatively regulated by HIC1, which may be responsible for prostate cancer progression.